Pathway figure: Hypothesis map of DA signal in plants
Paper: New Insight into the Function of Dopamine (DA) during Cd Stress in Duckweed (Lemna turionifera 5511). Wenqiao Wang, et al. Plants (Basel). 2023 May;12(10). PMC10221877, F6
Possible Homo sapiens genes, matched automatically to the figure's text: ADCY1, ADCY2, ADCY3, ADCY4, ADCY5, ADCY6, ADCY7, ADCY8, ADCY9, ADCY10, GNAQ, ATP8A2, PRKAR1A, PRKAR1B, PRKAR2A, PRKAR2B, PRKACA, PRKACB, PRKACG, TMTC1, GAST, GALNS, PAGR1, OGN, CBL, CALM1, CALM2, CALM3, KRIT1, CAMKMT, MAPK1, MAPK3, MAPK11, MAPK12, MAPK13, MAPK14, MAPK8, MAPK9, MAPK10, SNORA8, HSPG2, PLCE1, PLCZ1, PLCB1, PLCB2, PLCB3, PLCB4, PLCD1, PLCD3, PLCD4, PLCG1, PLCG2, PRRT2, PRKCA, PRKCB, PRKCD, PRKCE, PRKCG, PRKCH, PRKCI, PRKCQ, PRKCZ, PRKD3, SUCLG2, GNB1, GNB2, GNB3, GNB4, GNB5, CAMP

Caption: Hypothesis map of DA signal in plants. (a) Effect of Cd stress on DA signaling pathway. (b) In the presence of Cd, the effect of DA addition on DA signaling. Green represents down-regulation, while red represents up-regulation, and the values beside indicate the average change of all DEGs corresponding to a protein. Cluster heatmaps were plotted by normalization [log2 (FPKM+1)] and standardization (Z-score), so the discrepancy of unigenes expression between both treatments could be demonstrated. Red means high expression, while blue means low expression. The solid cone arrows indicate activation, while the dashed cone arrows indicate transport. Abbreviations: CNGC2, cyclic nucleotide-gated ion channel 2; PKA, cAMP-dependent protein kinase; ADCY, adenylate cyclase; DR, dopamine receptor; PLC, phospholipase C; PKC, protein kinase C; IP3R, IP3 receptor; CAM, calmodulin; MAPKKK, mitogen-activated protein kinase kinase kinase; MAPKK, mitogen-activated protein kinase kinase; MAPK, mitogen-activated protein kinase; NOS, nitric oxide synthase; CDPK, calcium dependent protein kinase; CBL, calcineurin B-like proteins; cAMP, cyclic adenosine monophosphate; DA, dopamine; PIP2, phosphatidylinositol-4,5-bisphosphate; DAG, diacylglycerol; IP3, inositol triphosphate; NO, nitric oxide
